Relations of Homo sapiens PIP4K2A in Comparative Toxicogenomics Database, through Pathway Commons
Gene-to-gene relations here were derived automatically, often by joining two papers through a shared chemical. They need not mean that one gene acts on the other.

PIP4K2A has its expression controlled by NOG [PMID 27188386]; NR1I2 [PMID 21127053].
PIP4K2A is affected by (-)-epigallocatechin 3-gallate [PMID 22079256]; 2,2',4,4'-Tetrabromodiphenyl ether [PMID 31675489]; 2,4,6-tribromophenol [PMID 31675489]; 3,3',5,5'-tetrabromobisphenol A [PMID 31675489]; 4,4'-sulfonyldiphenol [PMID 34186270]; Arsenic [PMID 25304211]; Bisphenol B [PMID 34186270]; Copper [PMID 24690739]; Delta(9)-tetrahydrocannabinol [PMID 16597638]; N(alpha)-methyl-L-tryptophan [PMID 31054353]; aristolochic acid A [PMID 33212167]; atrazine [PMID 22378314]; benzo[a]pyrene [PMID 27901495]; benzo[a]pyrene diol epoxide I [PMID 19150397]; benzo[e]pyrene [PMID 30157460]; bisphenol A [PMID 31601247]; butan-1-ol [PMID 29432896]; copper(II) sulfate [PMID 19549813]; cyclosporin A [PMID 25562108]; decabromodiphenyl ether [PMID 31675489]; diethylstilbestrol [PMID 36621641]; disulfiram [PMID 24690739]; dorsomorphin [PMID 27188386]; doxorubicin [PMID 29803840]; ethanol [PMID 29432896].
PIP4K2A is affected by fonofos [PMID 22847954]; formaldehyde [PMID 23649840]; hydrogen peroxide [PMID 18951874]; ivermectin [PMID 32959892]; mercury dibromide [PMID 26272509, 27188386]; methapyrilene [PMID 30157460]; nickel atom [PMID 24768652, 25583101]; paracetamol [PMID 22230336, 29067470]; parathion [PMID 22847954]; phenylmercury acetate [PMID 26272509, 27188386]; phenytoin [PMID 14741686]; potassium chromate [PMID 22079256]; rifampicin [PMID 21127053]; sunitinib [PMID 31533062]; temozolomide [PMID 31758290]; terbufos [PMID 22847954]; urethane [PMID 28818685]; valproic acid [PMID 23179753]; vorinostat [PMID 27188386].